3-dehydroquinate synthase (aroB, b3389, UniProt P07639)

Organism: Escherichia coli K-12 MG1655
EC: 4.2.3.4
Location: Cytoplasm
General function: Involved in 3-dehydroquinate synthase activity
Specific function: 3-deoxy-D-arabino-hept-2-ulosonate 7-phosphate = 3-dehydroquinate + phosphate

Pathways:
Chorismate biosynthesis (PW000816); Secondary Metabolites: Shikimate Pathway (PW000985); Metabolic pathways (eco01100); Phenylalanine, tyrosine and tryptophan biosynthesis (ec00400)

Metabolites:
2-Dehydro-3-deoxy-D-arabino-heptonate 7-phosphate; 3-Dehydroquinate; 3-deoxy-D-arabino-heptulosonate-7-phosphate; Inorganic phosphate; Phosphate

Gene Ontology:
Component: cell part; cytoplasm; intracellular part
Function: 3-dehydroquinate synthase activity; carbon-oxygen lyase activity; carbon-oxygen lyase activity, acting on phosphates; catalytic activity; lyase activity
Process: aromatic amino acid family biosynthetic process; biosynthetic process; cellular amino acid and derivative metabolic process; cellular amino acid biosynthetic process; cellular amino acid metabolic process; cellular metabolic process; metabolic process

References:
PMID 2514789, PMID 9278503, PMID 16738553, PMID 2549371, PMID 7603433, PMID 3009224